Il1r2 (MGI:MGI:96546)
Organism: Mus musculus
Type: Gene Ontology causal activity model

Annotated activities:
- Il1r2 has interleukin-1 binding; input PR:000045525 [physical interaction: PMID 23395675]
- Il1r2 has interleukin-1 receptor activity; input PR:000045525 [physical interaction: PMID 23395675]
- Il1r2 acts causally upstream of or within negative regulation of protein processing [mutant phenotype: PMID 23395675]
- Il1r2 acts causally upstream of or within negative regulation of interleukin-1-mediated signaling pathway [physical interaction: PMID 23395675]
- Il1r2 acts causally upstream of or within negative regulation of cytokine production involved in inflammatory response [mutant phenotype: PMID 23395675]
- Il1r2 acts causally upstream of or within negative regulation of interleukin-1 alpha production [mutant phenotype: PMID 23395675]
Other statements:
- Il1r2 (located in cytoplasm) [direct assay: PMID 23395675]